Reaction: 3-(4,6-dihydroxy-3-oxocyclohexa-1,4-dien-1-yl)acrylic acid [side 1] = 3-(4,6-dihydroxy-3-oxocyclohexa-1,4-dien-1-yl)acrylic acid [side 2]
Mass and charge balanced. Transport between compartments.
Compounds:
- 3-(4,6-dihydroxy-3-oxocyclohexa-1,4-dien-1-yl)acrylic acid (MNXM736975; chebi:133314), C9H8O5, charge 0, SMILES O=C(O)C=CC1=CC(=O)C(O)=CC1O

The same reaction in each source database:
- ModelSEED: 3-(2-propenoic acid)-4,6-hydroxy cyclohexa-2,5-dienone [inside] = 3-(2-propenoic acid)-4,6-hydroxy cyclohexa-2,5-dienone [outside]

Names: TR_met654_c_x

Source identifiers: ModelSEED rxn31764
MetaNetX MNXR180051
